Reaction class: C1c-C1y:C6a+*-*+C5x:C1a+C5a-C1a+C1x; C5a-C1x:O5a+S2a+*-*+*+C1y:C1c-C1y
KEGG reaction class RC02829 (atom-type changes at the reaction centre, the different atoms and the matched atoms)

[Substrate-product pairs]
- Methylmalonyl-CoA / 8,8a-Deoxyoleandolide
- (S)-Methylmalonyl-CoA / Narbonolide
- (S)-Methylmalonyl-CoA / 10-Deoxymethynolide
- (S)-Methylmalonyl-CoA / 6-Deoxyerythronolide B
- Methylmalonyl-CoA / Tylactone

[Reactions]
- Malonyl-CoA + 6 Methylmalonyl-CoA + 6 NADPH + 6 H+ <=> 8,8a-Deoxyoleandolide + 7 CoA + 7 CO2 + H2O + 6 NADP+ (R06453)
- 6 (S)-Methylmalonyl-CoA + Malonyl-CoA + 5 NADPH + 5 H+ <=> Narbonolide + 7 CoA + 7 CO2 + 5 NADP+ + 2 H2O (R06459)
- 5 (S)-Methylmalonyl-CoA + Malonyl-CoA + 5 NADPH + 5 H+ <=> 10-Deoxymethynolide + 6 CoA + 6 CO2 + 5 NADP+ + 2 H2O (R06458)
- Propanoyl-CoA + 6 (S)-Methylmalonyl-CoA + 6 NADPH + 6 H+ <=> 6-Deoxyerythronolide B + 7 CoA + 6 CO2 + H2O + 6 NADP+ (R00918)
- 5 Methylmalonyl-CoA + 2 Malonyl-CoA + (2S)-Ethylmalonyl-CoA + 7 NADPH + 7 H+ <=> 8 CoA + Tylactone + 8 CO2 + 3 H2O + 7 NADP+ (R06448)

[Pathways]
- Biosynthesis of 12-, 14- and 16-membered macrolides (rn00522)
- Metabolic pathways (rn01100)
- Biosynthesis of secondary metabolites (rn01110)

[Orthologs]
- 6-deoxyerythronolide-B synthase EryAI [EC:2.3.1.94] (K10817)
- tylactone synthase 1 (K15988)
- narbonolide/10-deoxymethynolide synthase [EC:2.3.1.240 2.3.1.239] (K16000)
- narbonolide/10-deoxymethynolide synthase [EC:2.3.1.240 2.3.1.239] (K16001)
- narbonolide/10-deoxymethynolide synthase [EC:2.3.1.240 2.3.1.239] (K16002)
- narbonolide synthase [EC:2.3.1.240] (K16003)
- 8,8a-deoxyoleandolide synthase 1 (K16007)
- tylactone synthase 2 (K24555)
- tylactone synthase 3 (K24556)
- tylactone synthase 4 (K24557)
- tylactone synthase 5 (K24558)
- 6-deoxyerythronolide B synthase EryAII [EC:2.3.1.94] (K24563)
- 6-deoxyerythronolide B synthase EryAIII [EC:2.3.1.94] (K24564)
- 8,8a-deoxyoleandolide synthase 2 (K24565)
- 8,8a-deoxyoleandolide synthase 3 (K24566)
